C1a-C1b:*-C1d:C1d-C2c; C1a-C2a:*-*:C1d-C2c; C1d-C2c:C8y-*:C1a+C1a+C8y-C1b+C2a+C8y
KEGG reaction class RC02946 (atom-type changes at the reaction centre, the different atoms and the matched atoms)

Substrate-product pairs:
  Bisphenol A / 4-Methyl-2,4-bis-(p-hydroxyphenyl)pent-1-ene

Reactions:
  2 Bisphenol A <=> 4-Methyl-2,4-bis-(p-hydroxyphenyl)pent-1-ene (R06880)
